EC 2.4.2.16: urate-ribonucleoside phosphorylase

Class: Transferases (EC 2.-.-.-) > Glycosyltransferases (EC 2.4.-.-) > Pentosyltransferases (EC 2.4.2.-)
Reaction catalysed:
- urate D-ribonucleoside + phosphate = alpha-D-ribose 1-phosphate + urate
Rhea reactions: urate D-ribonucleoside + phosphate = alpha-D-ribose 1-phosphate + urate (RHEA:13909)
